Caption: Overview of the N and C fluxes within the rhizobium–legume holobiont using symbiotic nitrogen fixation as the sole source of nitrogen. Atmospheric N2 is fixed into NH3/NH4+ by nitrogenase in the bacteroids of the root nodule. The resulting NH4+ is delivered to the plant cells where it is assimilated into amino acids (AAs). In temperate legumes, asparagine (Asn) is the main form of transport of nitrogen from the root to the shoot through the xylem flux, whereas in some tropical legumes, this transport involves ureides. Photosynthesis allows the plant to capture light and CO2 to produce sugars that are either distributed as sucrose within the plant through the phloem to the “sink” organs or stored as starch. Sucrose is delivered to the roots together with AAs enabling nodule development and symbiotic activity. Nitrogen fixation is energy costly and requires intense fueling by the plant to the symbiont. Malate and succinate are the main sources of carbon and energy provided by the plant to the bacteroid, where they are used through the tricarboxylic acid (TCA) cycle to generate reducing power and ATP. Despite the fact that nitrogen fixation produces large amounts of NH4+, the assimilation of NH4+ is repressed in bacteroids, and therefore amino acids are acquired by the bacteroid from the plant. Nodule sucrose also fuels the oxidative pentose phosphate pathway (OPPP) regenerating the reducing power required to maintain redox homeostasis under the microoxic conditions of nodules. The plant growth determines the N and C nutritional requirements of the plant. ETC, electron transfer chain; NO, nitric oxide; ROS, reactive oxygen species.
Paper: Control of the rhizobium–legume symbiosis by the plant nitrogen demand is tightly integrated at the whole plant level and requires inter-organ systemic signaling. Marc Lepetit, et al. Front Plant Sci. 2023;14:1114840. PMC10033964, F2
Pathway figure: Control of the rhizobium–legume symbiosis by the plant nitrogen demand is tightly integrated at the whole plant level and requires inter-organ systemic signaling
